Fatty acid biosynthesis in Streptococcus pyogenes serotype M2 (strain MGAS10270)

Class: Lipid metabolism

Member: Beta-ketoacyl-[acyl-carrier-protein] synthase III, gene fabH (MGAS10270_Spy1562), UniProt Q1JFD2, EC 2.3.1.180
  malonyl-[ACP] + acetyl-CoA + H(+) = 3-oxobutanoyl-[ACP] + CO2 + CoA [RHEA:12080]
  Location: Cytoplasm
  Evidence for the pathway: by sequence model
